Ortholog: tumor protein p53
KEGG ortholog K04451
Symbol: TP53, P53

## Pathways
  Endocrine resistance (map01522)
  Platinum drug resistance (map01524)
  Homologous recombination (map03440)
  MAPK signaling pathway (map04010)
  Sphingolipid signaling pathway (map04071)
  Cell cycle (map04110)
  p53 signaling pathway (map04115)
  Mitophagy - animal (map04137)
  PI3K-Akt signaling pathway (map04151)
  Apoptosis (map04210)
  Longevity regulating pathway (map04211)
  Ferroptosis (map04216)
  Cellular senescence (map04218)
  Wnt signaling pathway (map04310)
  Neurotrophin signaling pathway (map04722)
  Thyroid hormone signaling pathway (map04919)
  Parkinson disease (map05012)
  Amyotrophic lateral sclerosis (map05014)
  Huntington disease (map05016)
  Shigellosis (map05131)
  Hepatitis C (map05160)
  Hepatitis B (map05161)
  Measles (map05162)
  Human cytomegalovirus infection (map05163)
  Human papillomavirus infection (map05165)
  Human T-cell leukemia virus 1 infection (map05166)
  Kaposi sarcoma-associated herpesvirus infection (map05167)
  Herpes simplex virus 1 infection (map05168)
  Epstein-Barr virus infection (map05169)
  Pathways in cancer (map05200)
  Transcriptional misregulation in cancer (map05202)
  Viral carcinogenesis (map05203)
  Proteoglycans in cancer (map05205)
  MicroRNAs in cancer (map05206)
  Colorectal cancer (map05210)
  Pancreatic cancer (map05212)
  Endometrial cancer (map05213)
  Glioma (map05214)
  Prostate cancer (map05215)
  Thyroid cancer (map05216)
  Basal cell carcinoma (map05217)
  Melanoma (map05218)
  Bladder cancer (map05219)
  Chronic myeloid leukemia (map05220)
  Small cell lung cancer (map05222)
  Non-small cell lung cancer (map05223)
  Breast cancer (map05224)
  Hepatocellular carcinoma (map05225)
  Gastric cancer (map05226)
  Central carbon metabolism in cancer (map05230)
  Lipid and atherosclerosis (map05417)
  Fluid shear stress and atherosclerosis (map05418)

## Diseases
  Chronic myeloid leukemia (H00004)
  Chronic lymphocytic leukemia (H00005)
  Hairy cell leukemia (H00006)
  Burkitt lymphoma (H00008)
  Adult T-cell leukemia (H00009)
  Multiple myeloma (H00010)
  Small cell lung cancer (H00013)
  Non-small cell lung cancer (H00014)
  Malignant pleural mesothelioma (H00015)
  Oral cancer (H00016)
  Esophageal cancer (H00017)
  Gastric cancer (H00018)
  Pancreatic cancer (H00019)
  Colorectal cancer (H00020)
  Bladder cancer (H00022)
  Penile cancer (H00025)
  Endometrial cancer (H00026)
  Ovarian cancer (H00027)
  Choriocarcinoma (H00028)
  Vulvar cancer (H00029)
  Breast cancer (H00031)
  Thyroid cancer (H00032)
  Adrenal carcinoma (H00033)
  Osteosarcoma (H00036)
  Melanoma (H00038)
  Basal cell carcinoma (H00039)
  Squamous cell carcinoma (H00040)
  Kaposi sarcoma (H00041)
  Glioma (H00042)
  Cancer of the anal canal (H00044)
  Cholangiocarcinoma (H00046)
  Gallbladder cancer (H00047)
  Hepatocellular carcinoma (H00048)
  Laryngeal cancer (H00055)
  Li-Fraumeni syndrome (H00881)
  Choroid plexus papilloma (H01007)
  Mycosis fungoides (H01463)
  Mantle cell lymphoma (H01464)
  Giant cell tumor of bone (H01470)
  Fallopian tube cancer (H01554)
  Merkel cell carcinoma (H01555)
  Hepatic angiosarcoma (H01557)
  Oropharyngeal cancer (H01559)
  Medulloblastoma (H01667)
  Nephroblastoma (H02301)
  Chronic myelomonocytic leukemia (H02411)
  Diffuse large B-cell lymphoma, not otherwise specified (H02434)
  Bone marrow failure syndrome (H02529)

## Functional classification
  KEGG Orthology (KO) > Brite Hierarchies > Protein families: genetic information processing > Transcription factors
  KEGG Orthology (KO) > Brite Hierarchies > Protein families: genetic information processing > Chromosome and associated proteins
  KEGG Orthology (KO) > Brite Hierarchies > Protein families: genetic information processing > DNA repair and recombination proteins
  Transcription factors > Eukaryotic type > beta-Scaffold factors with minor groove contacts > p53
  Chromosome and associated proteins > Eukaryotic type > Sister chromatid separation proteins > Aurora kinases > Regulators of Aurora kinases
  DNA repair and recombination proteins > Eukaryotic type > Check point factors > Other check point factors

## Genes in model organisms
  Homo sapiens (human): TP53
  Mus musculus (house mouse): Trp53
  Rattus norvegicus (rat): Tp53
  Danio rerio (zebrafish): tp53

## References
  Bourdon JC et al. p53 isoforms can regulate p53 transcriptional activity. Genes Dev 19:2122-37 (2005) doi:10.1101/gad.1339905
  Schneider E et al. Regulation of CAK kinase activity by p53. Oncogene 17:2733-41 (1998) PMID:9840937
  Zakut-Houri R et al. Human p53 cellular tumor antigen: cDNA sequence and expression in COS cells. EMBO J 4:1251-5 (1985) PMID:4006916
